Reaction: PMF [side 1] + menaquinone-7 [side 1] + formate [side 2] = PMF [side 2] + CO2 [side 2] + menaquinol-7 [side 1]
Not balanced or not checked. Transport between compartments.
Compounds:
- PMF (MNXM01; mnx:PMF), H, charge 1, SMILES [H+]
- menaquinone-7 (MNXM12236; chebi:44245), C46H64O2, charge 0, SMILES CC(C)=CCC/C(C)=C/CC/C(C)=C/CC/C(C)=C/CC/C(C)=C/CC/C(C)=C/CC/C(C)=C/CC1=C(C)C(=O)C2=CC=CC=C2C1=O
- formate (MNXM39; chebi:15740), CHO2, charge -1, SMILES [H]C(=O)[O-]
- CO2 (MNXM13; chebi:16526), CO2, charge 0, SMILES O=C=O
- menaquinol-7 (named as in the source reaction)

The same reaction in each source database:
- ModelSEED: Formate [inside] + 2 H+ [outside] + Menaquinone 7 [outside] = CO2 [inside] + H+ [inside] + mql7 [outside]

Names: F or mate Dehydrogenase (menaquinone-7: 1 protons); FDH9; Formate Dehydrogenase (menaquinone-7: 1 protons); formate dehydrogenase (cytochrome)
EC numbers: 1.2.2.1 (formate dehydrogenase (cytochrome))
Source identifiers: ModelSEED rxn13701
MetaNetX MNXR137655
